A drug

Properties
Component: Tobramycin, Dexamethasone

Efficacy
Anti-infective (topical)

The drug described above: Tobramycin and dexamethasone
KEGG drug D11178
Also called: Tobradex (TN)

Products
TOBRAMYCIN AND DEXAMETHASONE (A-S Medication Solutions), TOBRAMYCIN AND DEXAMETHASONE (A-S Medication Solutions), TOBRAMYCIN AND DEXAMETHASONE (A-S Medication Solutions), TOBRAMYCIN AND DEXAMETHASONE (A-S Medication Solutions), TOBRAMYCIN AND DEXAMETHASONE (Advanced Rx Pharmacy of Tennessee), TOBRAMYCIN AND DEXAMETHASONE (Advanced Rx of Tennessee), TOBRAMYCIN AND DEXAMETHASONE (Amneal Pharmaceuticals NY LLC), TOBRAMYCIN AND DEXAMETHASONE (Bausch & Lomb Incorporated), TOBRAMYCIN AND DEXAMETHASONE (Bryant Ranch Prepack), TOBRAMYCIN AND DEXAMETHASONE (Bryant Ranch Prepack), TOBRAMYCIN AND DEXAMETHASONE (Bryant Ranch Prepack), TOBRAMYCIN AND DEXAMETHASONE (Bryant Ranch Prepack), TOBRAMYCIN AND DEXAMETHASONE (NuCare Pharmaceuticals), TOBRAMYCIN AND DEXAMETHASONE (NuCare Pharmaceuticals), TOBRAMYCIN AND DEXAMETHASONE (Padagis US LLC), TOBRAMYCIN AND DEXAMETHASONE (REMEDYREPACK), TOBRAMYCIN AND DEXAMETHASONE (Redpharm Drug), TOBRAMYCIN AND DEXAMETHASONE (Redpharm Drug), TOBRAMYCIN AND DEXAMETHASONE (Sandoz)

Classification
USP drug classification > Ophthalmic Agents > Ophthalmic Agents, Combinations > Dexamethasone/ Tobramycin
Antimicrobials > Antibacterials > Protein biosynthesis inhibitor > Aminoglycoside

Comment
Product: D11178<US>

Cross-references
CAS: 288392-57-4
PubChem: 376219102
